Curated chemical-gene interactions, Comparative Toxicogenomics Database
Organism: Mus musculus

Interactions in context:
- the compound inhibits the reaction [Acetaminophen results in increased expression of GPT protein] (PMID 38825056)

Effects on cell and tissue processes:
- the compound results in decreased response to paracetamol, in Erythrocytes (PMID 38825056)

Compound: diacetyldichlorofluorescein (MeSH C029569)
